Emerging Role of Ubiquitin-Specific Protease 19 in Oncogenesis and Cancer Development
Emerging Role of Ubiquitin-Specific Protease 19 in Oncogenesis and Cancer Development. Fabiana Alejandra Rossi, et al. Front Cell Dev Biol. 2022;10:889166. PMC9133600, F1

Ubiquitination pathway. The ubiquitin molecule is activated by an E1 ubiquitin activating enzyme, in an ATP-dependent step, and a thioester intermediate is formed (E1-S-ubiquitin). The ubiquitin molecule is then transferred to an E2 conjugating enzyme (E2-S-ubiquitin), and then to the final substrate by an E3 ligase. Ubiquitin bound as monomers or polymers with different topologies are associated with different biological outputs, such as regulation of enzymatic activity, localization, protein-protein interactions, among others. Sequential ubiquitin conjugations form a polyubiquitin chain on the substrate, which can be recognized and degraded by the 26S proteasome. The deubiquitinating enzymes (DUBs) are responsible for the ubiquitin molecules recycling and chain editing.
